25 reactions in ModelSEED biochemistry, ordered through shared intermediates.

1. Protein asparagine + (Glc)3(GlcNAc)2(Man)9(PP-Dol)1 <=> Dolichyl diphosphate + (Glc)3(GlcNAc)2(Man)9(Asn)1
  R_R05976_c, rxn31489
2. 4 H2O + (GlcNAc)2(Man)9(Asn)1 <=> 4 D-Mannose + (GlcNAc)2(Man)5(Asn)1
  R_R05982_c, rxn31491
3. UDP-N-acetylglucosamine + (GlcNAc)2(Man)5(Asn)1 <=> UDP + (GlcNAc)3(Man)5(Asn)1
  R_R05983_c, rxn31492
4. 2 H2O + (GlcNAc)3(Man)5(Asn)1 <=> 2 D-Mannose + (GlcNAc)3(Man)3(Asn)1
  R_R05984_c, rxn31493
5. UDP-N-acetylglucosamine + (GlcNAc)3(Man)3(Asn)1 <=> UDP + (GlcNAc)4(Man)3(Asn)1
  unnamed reaction, rxn39575
6. UDP-xylose + (GlcNAc)4(Man)3(Asn)1 <=> UDP + (GlcNAc)4(Man)3(Xyl)1(Asn)1
  UDP-glucose:hydroquinone-O-b-D-glucosyltransferase, rxn31714; EC 2.4.2.38
7. GDP-L-fucose + (GlcNAc)4(Man)3(Xyl)1(Asn)1 <=> GDP + (GlcNAc)4(LFuc)1(Man)3(Xyl)1(Asn)1
  unnamed reaction, rxn39949
8. UDP-N-acetylglucosamine + N-Acetyl-D-glucosaminyldiphosphodolichol <=> UDP + N,N'-Chitobiosyldiphosphodolichol
  unnamed reaction, rxn39565
9. GDP-mannose + N,N'-Chitobiosyldiphosphodolichol <=> GDP + (GlcNAc)2(Man)1(PP-Dol)1
  unnamed reaction, rxn39567
10. GDP-mannose + (GlcNAc)2(Man)1(PP-Dol)1 <=> GDP + (GlcNAc)2(Man)2(PP-Dol)1
  R_R05973_c, rxn31488
11. GDP-mannose + (GlcNAc)2(Man)2(PP-Dol)1 <=> GDP + (GlcNAc)2(Man)3(PP-Dol)1
  GDP-D-mannose:D-Man-alpha-(1->3)-D-Man-beta-(1->4)-D-GlcNAc-beta-(1->4)-D-GlcNAc-diphosphodolichol alpha-6-mannosyltransferase, rxn39666
12. GDP-mannose + (GlcNAc)2(Man)3(PP-Dol)1 <=> GDP + (GlcNAc)2(Man)4(PP-Dol)1
  GDP-mannose:glycolipid 1,2-alpha-D-mannosyltransferase, rxn39611
13. GDP-mannose + (GlcNAc)2(Man)4(PP-Dol)1 <=> GDP + (GlcNAc)2(Man)5(PP-Dol)1
  glycosyl transferase family 1 protein, rxn31715; EC 2.4.1.131
14. Dolichyl phosphate D-mannose + (GlcNAc)2(Man)5(PP-Dol)1 <=> Dolichyl phosphate + (GlcNAc)2(Man)6(PP-Dol)1
  R_R06258_c, rxn31499
15. Dolichyl phosphate D-mannose + (GlcNAc)2(Man)7(PP-Dol)1 <=> Dolichyl phosphate + (GlcNAc)2(Man)8(PP-Dol)1
  unnamed reaction, rxn39676
16. Dolichyl phosphate D-mannose + (GlcNAc)2(Man)8(PP-Dol)1 <=> Dolichyl phosphate + (GlcNAc)2(Man)9(PP-Dol)1
  R_R06261_c, rxn31501
17. H2O + (GlcNAc)2(Man)9(Asn)1 <=> D-Mannose + (GlcNAc)2(Man)8(Asn)1
  alpha 1,2-mannosyloligosaccharide alpha-D-mannohydrolase, rxn39765
18. GDP-mannose + (GlcNAc)2(Man)8(Asn)1 <=> GDP + (GlcNAc)2(Man)9(Asn)1
  unnamed reaction, rxn39916
19. UDP-N-acetylglucosamine + (GlcNAc)4(Man)3(Asn)1 <=> UDP + (GlcNAc)5(Man)3(Asn)1
  unnamed reaction, rxn39577
20. GDP-L-fucose + (GlcNAc)4(Man)3(Asn)1 <=> GDP + (GlcNAc)4(LFuc)1(Man)3(Asn)1
  unnamed reaction, rxn39578
21. 2 UDP-galactose + (GlcNAc)4(LFuc)1(Man)3(Asn)1 <=> 2 UDP + (Gal)2(GlcNAc)4(LFuc)1(Man)3(Asn)1
  UDP-galactose:N-acetyl-beta-D-glucosaminylglycopeptide beta-1,4-galactosyltransferase, rxn39579
22. GDP-L-fucose + (GlcNAc)3(Man)3(Asn)1 <=> GDP + (GlcNAc)3(LFuc)1(Man)3(Asn)1
  unnamed reaction, rxn39950
23. UDP-galactose + (GlcNAc)3(LFuc)1(Man)3(Asn)1 <=> UDP + (Gal)1(GlcNAc)3(LFuc)1(Man)3(Asn)1
  unnamed reaction, rxn39951
24. H2O + (Gal)1(GlcNAc)3(LFuc)1(Man)3(Asn)1 <=> N-Acetyl-D-glucosamine + (Gal)1(GlcNAc)2(LFuc)1(Man)3(Asn)1
  unnamed reaction, rxn39952
25. GDP-L-fucose + (Gal)1(GlcNAc)2(LFuc)1(Man)3(Asn)1 <=> GDP + (Gal)1(GlcNAc)2(LFuc)2(Man)3(Asn)1
  unnamed reaction, rxn39953

These steps belong to the KEGG pathway Various types of N-glycan biosynthesis.